Organism: Rhodopseudomonas palustris (strain HaA2)

Sub-pathway: coproporphyrinogen-III from 5-aminolevulinate
Step 4 of 4: Uroporphyrinogen decarboxylase, gene hemE (RPB_4014), UniProt Q2ISV3, EC 4.1.1.37
  uroporphyrinogen III + 4 H(+) = coproporphyrinogen III + 4 CO2 [RHEA:19865]
  Location: Cytoplasm
  Function: Catalyzes the decarboxylation of four acetate groups of uroporphyrinogen-III to yield coproporphyrinogen-III.
  Evidence for the pathway: by sequence model

Pathway: protoporphyrin-IX biosynthesis (porphyrin-containing compound metabolism) in Rhodopseudomonas palustris (strain HaA2).
